Regulated operon: yqjN
Species: Bacillus subtilis 168
Database: DBTBS 4.1

Genes
Genes Synonyms Direction Genome position Function COG ID
yqjN
- 2474028..2475671 COG4187E

Operon evidence: Northern blotting; upstream and downstream gene are on the opposite strand
Reference: BSORF

Promoters

No Data

Terminator

Terminator sequence Absolute position Position from stop codon Free energy [kcal/mol] Downstream of
AAAAACAGAAGGCACTGTGCCTTCTGTTTTTGTCCTTACAT
     >>>>>>>>>   <<<<<<<<<
2474003..2474023
5..25
-15.7
yqjN
